Pathway figure: Complete clinical responses to cancer therapy caused by multiple divergent approaches: a repeating theme lost in translation
Paper: Complete clinical responses to cancer therapy caused by multiple divergent approaches: a repeating theme lost in translation. Brendon J Coventry, et al. Cancer Manag Res. 2012;4:137-149. PMC3379856, F1

Caption: Multiple cancer therapies leading to a final common pathway of action.Notes: Many, if not all, cancer therapies lead to cancer cell damage, antigen release, and danger signals, and a final common pathway of immunomodulation, causing in vivo responsiveness or tolerance to advanced cancer inducing cancer regression or growth, respectively.
